CMP-3-Deoxy-D-Manno-Octulosonate (CMP-Kdo) Biosynthesis (SMP0012057, PW012919)

Organism: Arabidopsis thaliana
Category: Metabolite Pathway / Metabolic

Reactions and transport
1. D-Ribulose 5-phosphate <=> D-Arabinose 5-phosphate; catalysed by arabinose-5-phosphate isomerase (SETH3); EC 5.3.1.13; in Cytosol
2. D-Arabinose 5-phosphate => D-arabinofuranose 5-phosphate; spontaneous; in Cytosol
3. D-arabinofuranose 5-phosphate + Phosphoenolpyruvic acid + Water => Phosphate + 3-deoxy-D-manno-octulosonate 8-phosphate; catalysed by 3-deoxy-8-phosphooctulonate synthase (AtkdsA1); EC 2.5.1.55; in Cytosol
4. 3-deoxy-D-manno-octulosonate 8-phosphate + Water => Phosphate + 3-deoxy-D-manno-2-octulosonate; catalysed by 3-deoxy-manno-octulosonate-8-phosphatase (?); in Cytosol
5. 3-deoxy-D-manno-2-octulosonate + Cytidine triphosphate => CMP-3-deoxy-D-manno-octulosonate + Pyrophosphate; catalysed by 3-deoxy-manno-octulosonate cytidylyltransferase (CKS); EC 2.7.7.38; in Mitochondrial Outer Membrane

Proteins
arabinose-5-phosphate isomerase (SETH3, Q9M1T1); 3-deoxy-manno-octulosonate-8-phosphatase (?, Z0Z000); 3-deoxy-8-phosphooctulonate synthase (AtkdsA1, Q9AV97); 3-deoxy-manno-octulosonate cytidylyltransferase (CKS, Q9C920)

Metabolites
3-deoxy-D-manno-2-octulosonate; 3-deoxy-D-manno-octulosonate 8-phosphate; CMP-3-deoxy-D-manno-octulosonate; Cytidine triphosphate; D-Arabinose 5-phosphate; D-Ribulose 5-phosphate; D-arabinofuranose 5-phosphate; Phosphate; Phosphoenolpyruvic acid; Pyrophosphate; Water

Summary
CMP-3-deoxy-D-manno-octulosonate (CMP-Kdo) biosynthesis is a pathway that occurs in the cytosol by which D-ribulose 5-phosphate becomes CMP-3-deoxy-D-manno-octulosonate (CMP-Kdo). Kdo is a component in the plant cell wall, specifically of pectic polysaccharide rhamnogalacturonan II. First, arabinose-5-phosphate isomerase catalyzes the conversion of D-ribulose 5-phosphate to D-arabinose 5-phosphate. Second, D-arabinose 5-phosphate is spontaneously converted into D-arabinofuranose 5-phosphate. Third, 3-deoxy-8-phosphooctulonate synthase converts D-arabinofuranose 5-phosphate into 3-deoxy-D-manno-octulosonate 8-phosphate (KDO-8P). This enzme is a homotetramer. Fourth, the predicted enzyme 3-deoxy-manno-octulosonate-8-phosphatase (coloured orange in the image) is theorized to catalyze the conversion of 3-deoxy-D-manno-octulosonate 8-phosphate (KDO-8P) into 3-deoxy-D-manno-2-octulosonate (Kdo). The last reaction is localized to the mitochondria outer membrane whereby 3-deoxy-manno-octulosonate cytidylyltransferase (coloured dark green in the image) catalyzes the conversion of 3-deoxy-D-manno-2-octulosonate (Kdo) into CMP-3-deoxy-D-manno-octulosonate (CMP-Kdo). This enzyme requires a magnesium ion as a cofactor.

References
PMID 23974348, PMID 18503041, PMID 21893514, PMID 11130713, PMID 27862469, PMID 19400948, PMID 12754267, PMID 11130712, PMID 19423640